Gphn (gephyrin)
Mus musculus, PhosphoSitePlus regulatory sites

Protein type: Adaptor/scaffold; EC 2.10.1.1; EC 2.7.7.75
UniProt: Q8BUV3

Modified sites with a known effect (5):
- S188 phosphorylation: DELEDLPsPPPPLSP | function: molecular association, regulation | protein binding: PIN1 (induced) | PMID 17347650
- S194 phosphorylation: PSPPPPLsPPPTTSP | function: molecular association, regulation | protein binding: PIN1 (induced) | PMID 17347650
- S200 phosphorylation: LSPPPTTsPHKQTED | function: molecular association, regulation | protein binding: PIN1 (induced) | PMID 17347650
- S268 phosphorylation: ASLSTTPsESPRAQA | function: receptor internalization, induced; protein degradation | process: neural plasticity | PMID 35245123; 38503929
- S270 phosphorylation: LSTTPSEsPRAQATS | function: activity, induced; receptor internalization, induced; protein degradation; ubiquitination; intracellular localization | process: neural plasticity | PMID 21173228; 31080408; 33878252; 35245123; 38503929
